MNXR134466: Monophenol,L-dopa:oxygen oxidoreductase

Reaction: (S)-3'-hydroxy-N-methylcoclaurine (MNXM1452) + H2O (WATER) = O2 (MNXM735438) + (S)-N-methylcoclaurine (MNXM934)
Not balanced or not checked.
EC numbers: 1.14.18.1 (tyrosinase)

The same reaction in each source database:
- ModelSEED rxn03209 (Monophenol,L-dopa:oxygen oxidoreductase): O2 + 2 H+ + (S)-N-Methylcoclaurine = H2O + (S)-3'-Hydroxy-N-methylcoclaurine
